4-decenoic acid
Sus scrofa, Comparative Toxicogenomics Database, MeSH C055444

Effects on cell and tissue processes:
- [deoxynivalenol affects regulation of cellular metabolic process] which results in decreased abundance of 4-decenoic acid, in Intestinal Mucosa, Cell Line (PMID 35307453)
